Reaction: 4 a reduced ferredoxin [iron-sulfur] cluster (MNXM169) + 4 H(+) (MNXM1) + 4-hydroxybenzaldehyde (MNXM577) = 4 an oxidized ferredoxin [iron-sulfur] cluster (MNXM178) + 4-methylphenol (MNXM828) + H2O (WATER)
Mass and charge balanced.
Compounds:
- a reduced ferredoxin [iron-sulfur] cluster (MNXM169; metacycM:Reduced-ferredoxins), Fe2S2*8, charge 1, SMILES [*][*][Fe+2]1([*][*])[S-2][Fe+3]([*][*])([*][*])[S-2]1
- H(+) (MNXM1; mnx:PROTON), H, charge 1, SMILES [H+]
- 4-hydroxybenzaldehyde (MNXM577; chebi:17597), C7H6O2, charge 0, SMILES O=CC1=CC=C(O)C=C1
- an oxidized ferredoxin [iron-sulfur] cluster (MNXM178; metacycM:Oxidized-ferredoxins), Fe2S2*8, charge 2, SMILES [*][*][Fe+3]1([*][*])[S-2][Fe+3]([*][*])([*][*])[S-2]1
- 4-methylphenol (MNXM828; chebi:17847), C7H8O, charge 0, SMILES CC1=CC=C(O)C=C1
- H2O (WATER; mnx:WATER), H2O, charge 0, SMILES [H]O[H]

The same reaction in each source database:
- ModelSEED: H2O + p-Cresol + 4 Oxidizedferredoxin = 4 H+ + p-Hydroxybenzaldehyde + 4 Reducedferredoxin

Names: 4-cresol:acceptor oxidoreductase (methyl-hydroxylating); R02675
EC numbers: 1.17.99.1 (Transferred entry: 1.17.9.1)
Source identifiers: ModelSEED rxn14227
MetaNetX MNXR137891
